Operon: yhjG to yhjH operon
Species: Bacillus subtilis 168
Database: SubtiWiki

Genes in order:
1. yhjG (BSU_10500): unknown
2. yhjH (BSU_10510): unknown
